MNXR112725: (2S)-methylsuccinyl-CoA:electron-transfer flavoprotein oxidoreductase

Reaction: 2-methylfumaryl-CoA (MNXM1102866) + Reduced electron-transferring flavoprotein (MNXM162270) = (2S)-methylsuccinyl-CoA (MNXM1105876) + Electron-transferring flavoprotein (MNXM2228)
Not balanced or not checked.
EC numbers: 1.3.8.12 ((2S)-methylsuccinyl-CoA dehydrogenase)

The same reaction in each source database:
- KEGG R09293 ((2S)-methylsuccinyl-CoA:electron-transfer flavoprotein oxidoreductase): (2S)-Methylsuccinyl-CoA + Electron-transferring flavoprotein <=> 2-Methylfumaryl-CoA + Reduced electron-transferring flavoprotein
